Relations of Homo sapiens ZNF35 in Comparative Toxicogenomics Database, through Pathway Commons

ZNF35 is affected by 17beta-estradiol [PMID 31614463]; 2-palmitoylglycerol [PMID 37199045]; Copper [PMID 24690739]; Lactic Acid [PMID 30851411]; atrazine [PMID 22378314]; copper(II) sulfate [PMID 19549813]; disulfiram [PMID 24690739]; formaldehyde [PMID 20655997]; methotrexate [PMID 24449571]; paracetamol [PMID 26690555]; silicon dioxide [PMID 25351596]; urethane [PMID 28818685]; valproic acid [PMID 23179753, 27188386].